cg0463 regulon
Corynebacterium glutamicum ATCC 13032, CoryneRegNet 7

Repressed targets (6):
- cg3411: site ataccccagtggggtat, experimental, PMID 25592736
Operon starting at cg0464
  - ctpA (cg0464): site atacccctagggggtat, experimental, PMID 21799779, 23090582, 25592736
  - cg0463: experimental, PMID 21799779, 23090582, 25592736
- cg3280: experimental, PMID 23090582, 25592736
- cg3281: experimental, PMID 23090582, 25592736
- cg3282: site ataccccataggggtat, experimental, PMID 23090582, 25592736
